Activation of the Wnt/Beta-catenin pathway
The Significance of the Wnt/β-Catenin Pathway and Related Proteins in Gastrointestinal Malignancies. Adrianna Romanowicz, et al. Int J Mol Sci. 2025 Sep;26(17). PMC12428386, F1

Activation of the Wnt/β-catenin pathway. APC: adenomatous polyposis coli; Axin: Axin proteins; β-TrCP: beta-Transducin Repeat-Containing Protein; CK1: casein kinase I; FZD: specific sevenfold transmembrane receptor Frizzled protein; GSK-3β: glycogen synthase kinase-3β; LRP: phosphorylated lipoprotein receptor; TCF/LEF: β-catenin-T-cell factor/lymphoid enhancer-binding factor

Automatic matches of the figure's words to Homo sapiens gene names (unchecked): WNT1, WNT2, WNT2B, WNT3, WNT3A, WNT4, WNT6, WNT7A, WNT7B, WNT8A, WNT8B, WNT9A, WNT9B, WNT10A, WNT10B, WNT11, WNT16, WNT5A, WNT5B, RPSA, LRP1, PTPRA, MVP, FZD1, FZD10, FZD2, FZD3, FZD4, FZD5, FZD6, FZD7, FZD8, FZD9, PSMA1, PSMA2, PSMA3, PSMA4, PSMA5, PSMA6, PSMA7, PSMA8, PSMB1, PSMB10, PSMB2, PSMB3, PSMB4, PSMB5, PSMB6, PSMB7, PSMB8, PSMB9, PSMC1, PSMC2, PSMC3, PSMC4, PSMC5, PSMC6, PSMD1, PSMD10, PSMD11, PSMD12, PSMD13, PSMD14, PSMD2, PSMD3, PSMD4, PSMD5, PSMD6, PSMD7, PSMD8, PSMD9, PSME1, PSME2, PSME3, PSMF1, SEM1, USP5, BTRC, CSNK1A1, KRT1, CSNK1A1L, AXIN1, AXIN2, CTNNB1, GSK3A, GSK3B, APC, PROC, HNF4A
